Curated chemical-gene interactions, Comparative Toxicogenomics Database
Organism: Acyrthosiphon pisum

Effects on cell and tissue processes:
- the compound results in increased acetylcholine receptor signaling pathway, in Tissues (PMID 26391340)
- [LMA 10203 analog results in increased response to insecticide] which results in increased susceptibility to the compound, in Body Regions (PMID 32711767)

Compound: Thiamethoxam (MeSH D000077922)
